Left side:
- tetradecanoyl-CoA [myristoyl-CoA(4−)]: CHEBI:57385; formula C35H58N7O17P3S, charge -4; SMILES CCCCCCCCCCCCCC(=O)SCCNC(=O)CCNC(=O)[C@H](O)C(C)(C)COP(=O)([O-])OP(=O)([O-])OC[C@H]1O[C@@H](n2cnc3c(N)ncnc32)[C@H](O)[C@@H]1OP(=O)([O-])[O-]
- L-tyrosine [L-tyrosine zwitterion]: CHEBI:58315; formula C9H11NO3, charge 0; SMILES [NH3+][C@@H](Cc1ccc(O)cc1)C(=O)[O-]
Right side:
- N-(tetradecanoyl)-L-tyrosine [N-(tetradecanoyl)-L-tyrosine(1-)]: CHEBI:747646; formula C23H36NO4, charge -1
- CoA [coenzyme A(4−)]: CHEBI:57287; formula C21H32N7O16P3S, charge -4; SMILES CC(C)(COP(=O)([O-])OP(=O)([O-])OC[C@H]1O[C@@H](n2cnc3c(N)ncnc32)[C@H](O)[C@@H]1OP(=O)([O-])[O-])[C@@H](O)C(=O)NCCC(=O)NCCS
- H(+) [hydron]: CHEBI:15378; formula H, charge 1; SMILES [H+]
Status: approved, chemically balanced.

Literature: PMID:37328106

These participants make up RHEA:88415: tetradecanoyl-CoA + L-tyrosine = N-(tetradecanoyl)-L-tyrosine + CoA + H(+)
Specific form of: a fatty acyl-CoA + L-tyrosine = an N-(fatty acyl)-L-tyrosine + CoA + H(+) (RHEA:88235)
